Relationship between autophagy and cytokines
The relationship between autophagy and the immune system and its applications for tumor immunotherapy. Guan-Min Jiang, et al. Mol Cancer. 2019;18:17. PMC6345046, F5

The relationship between autophagy and cytokines. Autophagy activation can promote or inhibit the secretion of cytokines to control tumor development. IL-1 can induce autophagy by SAPK/JNK signaling pathway, and autophagy represents a negative impact on IL-1 production by inhibiting the interaction between TLR4, TLR3, LPS and ROS accumulation, resulting in NF-κB signaling pathway inhibition. IL-2 boosts autophagy induction by promoting ATG5-beclin1-HMGB1 complex formation, however, autophay suppresses NF-κB-mediated IL-2 production. IL-6 exerts anti-autophagic effects by activating p-STAT3 and reducing the protein levels of LC3-II and Beclin 1, in addition, IL-6 promotes autophagy AMPK activation and mTORC1 inhibition, and Akt activation. Mutually, autophagy promotes the release of IL-6 by activating NF-κB pathway. IL-10 activates the JAK/STAT3 and PI3K/Akt/mTORC1 pathways, resulting in autophagy inhibition. IL-12 induces autophagy through suppressing the AKT/mTOR/STAT3 and PI3K/Akt pathways and activating AMPK pathway, and autophagy decreases IL-12 release by inhibiting inflammation. IL-23 contributes to autophagy inhibition and ROS accumulation by triggering AKT/mTOR/NF-κB pathway, and autophagy decreases the production of IL-23, TNFα and IFN by inhibiting IL-1β-mediated NF-κB signaling pathway. TNF represses autophagy by decreasing lysosomal acidification, and autophagy inhibits TNF-α expression through blocking p38MAPK phosphorylation and TRAF6 expression. IFNs induce autophagy by activating JAK/STAT and JAK1/2, PI3K and p38MAPK pathways, and suppress autophagy by decreasing autophagosome formation and the expression of autophagy-related genes ATG5 and GABARAP. TGF-β has been demonstrated to activate autophagy by Smads and JNK signal pathways, but autophagy decreases mature TGF-β protein levels as a result of increased degradation. In this figure, IL-10 and TGF-β enhance tumor development, other cytokines suppress tumor development

Possible Homo sapiens genes, matched automatically to the figure's text: MTOR, TLR3, ATG5, TLR4, GABARAP, TRAF6
